Organism: Oceanospirillum linum

Member: Acyl carrier protein, gene acpP, UniProt P80922
  Location: Cytoplasm
  Function: Carrier of the growing fatty acid chain in fatty acid biosynthesis.
  Evidence for the pathway: by sequence model

Pathway: fatty acid biosynthesis (lipid metabolism) in Oceanospirillum linum.
